L-fucose degradation in Streptococcus pneumoniae (strain Taiwan19F-14)

Class: Carbohydrate degradation

Sub-pathway: L-lactaldehyde and glycerone phosphate from L-fucose
Step 1 of 3: L-fucose isomerase, gene fucI (SPT_2171), UniProt C1CU77, EC 5.3.1.25
  L-fucose = L-fuculose [RHEA:17233]
  Cofactors: Mn(2+)
  Location: Cytoplasm
  Function: Converts the aldose L-fucose into the corresponding ketose L-fuculose.
  Evidence for the pathway: by sequence model
